Reduced, Pheromone release
Key event 678, AOP-Wiki

Level of organisation: Individual
Component: process mating pheromone secretion (GO:0071834), object pheromone (CHEBI:26013), action decreased
Upstream events: Reduced, Prostaglandin F2alpha concentration, plasma
Downstream events: Reduced, Ability to attract spawning mates

Part of:
- Cyclooxygenase inhibition leading to reproductive dysfunction via inhibition of pheromone release (AOP 101, as key event)